GHSR: pathway-derived functional interactions
Reactome functional interaction network. Organism: Homo sapiens.

GHSR is acted on by [catalysis, shared input] CYSLTR1, CYSLTR2.
GHSR is functionally linked, without direction, to [same complex, shared input] GHRL, GNA11, GNA14, GNA15, GNAQ, GNB1, GNG2.